D-Xylosylprotein
KEGG compound C02399
Also called: O-beta-D-Xylosylprotein; Protein O-D-xyloside

## Reactions
  Dolichyl D-xylosyl phosphate + [Protein]-L-serine <=> Dolichyl phosphate + D-Xylosylprotein (R03356, EC 2.4.2.33)
